# IL-17A

Ligands:
- Approved drug: bimekizumab (antibody, binding, selective; pKd 10.7; human)
- Approved drug: ixekizumab (antibody, binding, selective; pKd 11.7; human)
- Approved drug: secukinumab (antibody, binding, selective; pIC50 8.7; human)
- Approved drug: secukinumab (antibody, binding, selective; pKd 9.9; human)
- Approved drug: vunakizumab (antibody, binding, selective; pKd 12.0; human)
- Approved drug: xeligekimab (antibody, binding; pKd 9.9; human; PMID 31353088)
- gumokimab (antibody, binding, selective; pKd 9.3; human)
- remtolumab (antibody, binding, selective; human)
- sonelokimab (antibody, binding, selective; pKd 12.4; human)
- tibulizumab (antibody, binding, selective; pKd 10.9; human)
- LY3509754 (inhibitor, binding; pKd 8.7; human; PMID 38294091)
- compound 23 [PMID: 35767390] (inhibitor, binding; pKd 7.5; human; PMID 35767390)
- compound 669 [WO2021055376A1] (inhibitor, binding; pIC50 5.0-7.0; human)